microRNA: hsa-miR-122-3p
Species: Homo sapiens
Database: miRTarBase
Content: experimentally tested microRNA to target interactions; genes are those of the organism named

Repressed targets with strong evidence (6):
- IL17A (interleukin 17A): ELISA, Luciferase reporter assay (site AGCUCUGGGGAGCCCACACUCCC); PMID 33230454
- GLS (glutaminase): Luciferase reporter assay, Western blotting, RNA-seq, qRT-PCR; PMID 32180557
- APOBEC2 (apolipoprotein B mRNA editing enzyme catalytic subunit 2): Luciferase reporter assay, Western blotting, qRT-PCR; PMID 31485598
- SLC1A5 (solute carrier family 1 member 5): Luciferase reporter assay, Western blotting, RNA-seq, qRT-PCR; PMID 32180557
- MCAT (malonyl-CoA-acyl carrier protein transacylase): Luciferase reporter assay, Next Generation Sequencing (NGS), qRT-PCR; PMID 27855320
- FUT1 (fucosyltransferase 1 (H blood group)): ELISA, Luciferase reporter assay, qRT-PCR, Western blot; PMID 26636761

Weak evidence from HITS-CLIP, PMID 19536157 (1):
- WDPCP (WD repeat containing planar cell polarity effector)

Weak evidence from HITS-CLIP, PMID 23313552 (7):
- LRRC58 (leucine rich repeat containing 58)
- ORAI2 (ORAI calcium release-activated calcium modulator 2)
- PLPP3 (phospholipid phosphatase 3)
- ZNF843 (zinc finger protein 843)
- FANCM (FA complementation group M)
- APOL1 (apolipoprotein L1)
- SNAP29 (synaptosome associated protein 29)

Weak evidence from HITS-CLIP, PMID 23824327 (44):
KREMEN1, CABP4, CLMP, RPL34, RNF19B, GTF2H5, TMEM106B, CCBE1, ARL10, GATC, NOL10, GRK4, SHROOM4, ALDH5A1, ZFP30, RAB27A, ZNF682, TAS2R5, KCNJ6, ZMYM1, ZNF283, MIPOL1, LRG1, TPCN2, WNT2B,
RBM43, HMGB1, DNAAF10, DENND5B, GXYLT2, CCS, RAB3B, KARS1, PRPF38A, ZNF91, GBP4, SEMA3E, MYPN, MRM3, LATS1, NQO2, ABL2, SVOP, QTMAN

Weak evidence from HITS-CLIP, PMID 24906430 (1):
- NOTCH2NLA (notch 2 N-terminal like A)

Weak evidence from HITS-CLIP, PMID 27418678 (1):
MTG2

Weak evidence from PAR-CLIP, PMID 20371350 (1):
- SHMT1 (serine hydroxymethyltransferase 1)

Weak evidence from PAR-CLIP, PMID 21572407 (2):
- LETM1 (leucine zipper and EF-hand containing transmembrane protein 1)
- TIGAR (TP53 induced glycolysis regulatory phosphatase)

Weak evidence from PAR-CLIP, PMID 23592263 (2):
- ZNF275 (zinc finger protein 275)
- PFAS (phosphoribosylformylglycinamidine synthase)

Weak evidence from PAR-CLIP, PMID 26701625 (2):
- AMD1 (adenosylmethionine decarboxylase 1)
- RAD51 (RAD51 recombinase)

Weak evidence from PAR-CLIP, PMID 27292025 (11):
ACBD5, CKS1B, ERCC6L2, FCAR, ITGAX, PGPEP1, PLEKHG3, PROSER2, SLC28A2, SOAT1, ZDHHC24
